Relations of Homo sapiens ERVH-1 in Comparative Toxicogenomics Database, through Pathway Commons

ERVH-1 is affected by aristolochic acid A [PMID 33212167]; belinostat [PMID 26272509]; entinostat [PMID 26272509]; panobinostat [PMID 26272509].